# The Cell Wall (Outer Membrane) Porin-2 (PorA2) Family (TC 1.B.163)

Transporter Classification Database family. Class 1: Channels/Pores; subclass 1.B: β-Barrel Porins. 9 transport systems.

1.B.163.1.1  Mycolic acid outer membrane porin, PorA(2) of 374 aas and 2 hydrophobic peaks at its N- and C-termini. The protein forms pores that are slightly cation-selective.
  Example: PorA of Corynebacterium amycolatum
  Substrates: ion, inorganic cation

1.B.163.1.2  DUF3068 PorA porin of 364 aas and two TMSs, N- and C-terminal.
  Example: PorA of Corynebacterium diphtheriae
  Substrates: inorganic cation

1.B.163.1.3  DUF3068 domain-containing protein, PorA, of 331 aas and 2 N- and C-terminal TMSs.
  Example: PorA(2) of Streptomyces inusitatus
  Substrates: ion

1.B.163.1.4  PorA of 340 aas and 2 TMSs.
  Example: PorA of Actinoallomurus bryophytorum
  Substrates: inorganic ion

1.B.163.1.5  DUF3068 domain-containing protein, PorA(2) of 359 aas with 2 TMSs.
  Example: PorA(2) of Nocardiopsis potens
  Substrates: ion

1.B.163.1.6  Porin PorA family protein of 363 aas and 2 TMSs.
  Example: PorA of Catenulispora pinistramenti
  Substrates: ion

1.B.163.1.7  DUF3068 domain-containing protein of 321 aas and 2 TM
  Example: DUF3068 domain protein of Nonomuraea glycinis
  Substrates: ion

1.B.163.1.8  PorA of 391 aas and 2 TMSs, N- and C-terminal (Piselli et al. 2022).
  Example: PorA of Rhodococcus ruber
  Substrates: ion

1.B.163.1.9  PgfA (MSMEG_0317), a periplasmic protein, interacts with trehalose monomycolate (TMM) and MmpL3 (TC# 2.A.6.5.6). It is a key determinant of polar growth and cell envelope composition in mycobacteria, and the LamA-mediated recruitment of this protein to one side of the cell is a required step in the establishment of cellular asymmetry (Gupta et al. 2022).
  Example: PgfA of Mycolicibacterium smegmatis (Mycobacterium smegmatis; mycobacterium phlei)
  Substrates: lipid, trehalose monomycolate